cpsf4 (ZFIN:ZDB-GENE-990415-180)
Organism: Danio rerio
Type: Gene Ontology causal activity model

Annotated activities:
- cpsf4 acts causally upstream of or within eye photoreceptor cell development [PMID 15716491]